A KEGG ortholog group

Functional classification:
* KEGG Orthology (KO) > Brite Hierarchies > Protein families: metabolism > Cytochrome P450
* Cytochrome P450 > Cytochrome P450, plant type > CYP714 family

This ortholog is cytochrome P450 family 714 subfamily A1.
KEGG ortholog K20661
Symbol: CYP714A1

Genes in model organisms:
* Arabidopsis thaliana (thale cress): CYP714A1

References:
* Nomura T et al. Functional analysis of Arabidopsis CYP714A1 and CYP714A2 reveals that they are distinct gibberellin modification enzymes. Plant Cell Physiol 54:1837-51 (2013) PMID:24009336
